Pathway: protein lipoylation via endogenous pathway
Organism: Brugia malayi (Filarial nematode worm)

Class: Protein modification

Sub-pathway: protein N(6)-(lipoyl)lysine from octanoyl-[acyl-carrier-protein]
Step 2 of 2: Lipoyl synthase, mitochondrial, gene Bm1_23910, UniProt A8PF69, EC 2.8.1.8
  [[Fe-S] cluster scaffold protein carrying a second [4Fe-4S](2+) cluster] + N(6)-octanoyl-L-lysyl-[protein] + 2 oxidized [2Fe-2S]-[ferredoxin] + 2 S-adenosyl-L-methionine + 4 H(+) = [[Fe-S] cluster scaffold protein] + N(6)-[(R)-dihydrolipoyl]-L-lysyl-[protein] + 4 Fe(3+) + 2 hydrogen sulfide + 2 5'-deoxyadenosine + 2 L-methionine + 2 reduced [2Fe-2S]-[ferredoxin] [RHEA:16585]
  Cofactors: [4Fe-4S] cluster
  Location: Mitochondrion
  Evidence for the pathway: by sequence model
